microRNA 181b
KEGG ortholog K17026
Symbol: MIR181B

Pathways
- MicroRNAs in cancer (map05206)

Functional classification
- KEGG Orthology (KO) > Brite Hierarchies > RNA family > Non-coding RNAs
- Non-coding RNAs > Small non-coding RNA > Micro RNA

Genes in model organisms
- Homo sapiens (human): MIR181B1, MIR181B2
- Mus musculus (house mouse): Mir181b-1, Mir181b-2
- Rattus norvegicus (rat): Mir181b1, Mir181b2
- Danio rerio (zebrafish): mir181b-1, mir181b-2

References
- Ouyang YB et al. miR-181 targets multiple Bcl-2 family members and influences apoptosis and mitochondrial function in astrocytes. Mitochondrion 12:213-9 (2012) doi:10.1016/j.mito.2011.09.001
